SLC18A1 (Homo sapiens): relations recorded in PANTHER
The pairs below are inferred automatically from reactions and complexes. Any citations are for those, not for the pair itself.

SLC18A1 catalyses a step that precedes the step catalysed by SNAP23; SNAP25; SNAP29; STX3; VAMP1; VAMP2; VAMP3; VAMP8.